Glutathione biosynthesis in Escherichia coli O127:H6 (strain E2348/69 / EPEC)

Class: Sulfur metabolism

Sub-pathway: glutathione from L-cysteine and L-glutamate
Step 1 of 2: Glutamate--cysteine ligase, gene gshA (E2348C_2956), UniProt B7UHB1, EC 6.3.2.2
  L-cysteine + L-glutamate + ATP = gamma-L-glutamyl-L-cysteine + ADP + phosphate + H(+) [RHEA:13285]
  Evidence for the pathway: by sequence model
Step 2 of 2: Glutathione synthetase, gene gshB (E2348C_3200), UniProt B7UHZ4, EC 6.3.2.3
  gamma-L-glutamyl-L-cysteine + glycine + ATP = glutathione + ADP + phosphate + H(+) [RHEA:13557]
  Cofactors: Mg(2+), Mn(2+)
  Evidence for the pathway: by sequence model
